WNT9B (wingless-type MMTV integration site family, member 9B)
Signalling relations curated in SPIKE. Organism: Homo sapiens.

- Member of: WNT (family)